EC 1.3.3.6: acyl-CoA oxidase (BRENDA) (part 1 of 6)
Synonyms: 3alpha,7alpha, 12alpha-trihydroxy-5beta-cholestanoyl-CoA oxidase, ACO, ACO I, ACO-A1, ACO-I, ACO-II, ACOX, ACOX-1, ACOX-2, ACOX-3, ACOX1, ACOX1-3I, ACOX1a, ACOX1b, ACOX1–3II, ACX, ACX1, ACX1.2, ACX2, ACX3, ACX4, ACX5, acyl coenzyme A oxidase, acyl-CoA dehydrogenase, Acyl-CoA oxidase, acyl-CoA oxidase 1, acyl-CoA oxidase 1a, acyl-CoA oxidase 1b, acyl-CoA oxidase 2, acyl-CoA oxidase 4, acyl-CoA oxidase I, acyl-CoA oxidase-1, acyl-CoA oxidase-II, acyl-CoA-oxidase, acyl-coenzyme A oxidase, acyl-coenzyme A oxidase 1, acyl-coenzyme A: oxygen oxidoreductase, AOX, AOX1, AOX2, Aox2p, AOX3, Aox3p, aoxA, Aoxp, AtACX1, AtACX2, AtACX3, AtSACX, BRCACox, CrACX2, Cre05.g232002, fatty acyl-CoA oxidase, fatty acyl-coenzyme A oxidase, long chain acyl-CoA oxidase, long chain fatty acyl coenzyme A oxidase, long chain fatty acyl-CoA oxidase, long-chain-specific acyl-CoA oxidase 1, MCAD Y375K, MCOX, oxidase, acyl-coenzyme A, palmitoyl-CoA oxidase, peroxisomal acyl-coenzyme A oxidase, Peroxisomal fatty acyl-CoA oxidase, Pox1p, PpACX1, Pristanoyl-CoA oxidase, SCOX, short chain-specific acyl-CoA oxidase, short-chain acyl-CoA oxidase, straight chain acyl-CoA oxidase, straight-chain acyl-coenzyme A oxidase, THCA-CoA oxidase, THCCox, Trihydroxycoprostanoyl-CoA oxidase
MetaCyc pathways: (4Z,7Z,10Z,13Z,16Z)-docosapentaenoate biosynthesis (6-desaturase); (5Z)-dodecenoate biosynthesis II; 10-cis-heptadecenoyl-CoA degradation (yeast); 10-trans-heptadecenoyl-CoA degradation (reductase-dependent, yeast); 6-gingerol analog biosynthesis (engineered); 9-cis, 11-trans-octadecadienoyl-CoA degradation (isomerase-dependent, yeast); crotonyl-CoA/ethylmalonyl-CoA/hydroxybutyryl-CoA cycle (engineered); docosahexaenoate biosynthesis III (6-desaturase, mammals); fatty acid beta-oxidation II (plant peroxisome); fatty acid beta-oxidation V (unsaturated, odd number, di-isomerase-dependent); fatty acid beta-oxidation VI (mammalian peroxisome); fatty acid beta-oxidation VII (yeast peroxisome); jasmonic acid biosynthesis; methyl ketone biosynthesis (engineered); oleate beta-oxidation (isomerase-dependent, yeast); propanoyl-CoA degradation II
KEGG pathways: Biosynthesis of secondary metabolites; Biosynthesis of unsaturated fatty acids; Butanoate metabolism; Fatty acid degradation; Microbial metabolism in diverse environments; alpha-Linolenic acid metabolism

Protein:
- Candida tropicalis, Rattus norvegicus, Yarrowia lipolytica, Homo sapiens, Saccharomyces cerevisiae, Candida maltosa, Mus musculus, Phanerodontia chrysosporium, Brassica napus, Trichosurus vulpecula, Arabidopsis thaliana, Hordeum vulgare, Meleagris gallopavo, Solanum lycopersicum, Candida sp. (in: Saccharomycetales), Catostomus commersonii, Notropis hudsonius, Oncorhynchus mykiss, Pimephales promelas, Semotilus atromaculatus, no activity in Sporidiobolus pararoseus, no activity in Sporidiobolus pararoseus CBS484, Rhodosporidiobolus ruineniae, Rhodosporidiobolus ruineniae CBS5001, Beauveria bassiana, Beauveria bassiana GHA, Cricetulus griseus, Yarrowia lipolytica W29 / ATCC 20460, Haemonchus contortus, Haemonchus contortus ZJ [Rachubinski 1985, Hovik 1989, Vamecq 1987, Kawaguchi 1980, Osumi 1980, Reubsaet 1988, Inestrosa 1980, Osumi 1978, Bronfman 1984, Skoneczny 1988, Hill 1988, Nwosu 1986, Greene 1984, Chu 1995, Froman 2000, Chu 1994, Nohammer 2000, Mlickova 2004, Ngo 2003a, Klein 2002, Pedersen 2005, Grossi 2003, Ding 2003, Zeng 2004, Powers 2006]
- further papers [Coulter 2006, Zeng 2006, Bakke 2007, Oakes 2005, Feron 2005, Alconada 2006, Ito 2005, Kim 2005, Morais 2007, Oaxaca-Castillo 2007, Zeng 2007, Garcia 2007, Ceci 2007, Zolman 2007, Sode 2008, Zeng 2008, Ferdinandusse 2010, Kempinski 2020, Okamura 2021, Shi 2021]
- 3 forms: 1. inducible fatty acyl-CoA oxidase, 2. noninducible fatty acyl-CoA oxidase, 3. noninducible trihydroxycoprostanoyl-CoA oxidase; Rattus norvegicus [Schepers 1990]
- ACOX1a and ACOX1b isoforms are encoded by a single gene; Homo sapiens [Vluggens 2010]
- C57BL/6J mice; Mus musculus [Vluggens 2010]
- Col-0 accession; Arabidopsis thaliana [Adham 2005]
- cucumber; Cucumis sativus [Kirsch 1986]
- from Lophius americanus; Spraguea lophii [Findley 2005]
- gene aoxA; Aspergillus nidulans [Reiser 2010]
- inducible; Glutamicibacter nicotianae [Sztajer 1993]
- inducible by growth on di-(2-ethylhexyl)phthalate; Rattus norvegicus [Osumi 1984, Suzuki 1989]
- isoform AOX3; i.e. Yarrowia lipolytica; Yarrowia lipolytica [Luo 2000]
- isoforms AtACX1, AtACX2, and AtACX3; Arabidopsis thaliana [Hooks 1999]
- medium-chain specific isoform, MCOX, and short-chain specific isoform, SCOX; Zea mays [Hooks 1996]
- mung bean; Vigna radiata [Gerhardt 1985]
- oleate-inducible; Saccharomyces cerevisiae [Small 1997]
- pK 233, inducible by growth on alkanes; Candida tropicalis [Shimizu 1979, Jiang 1983, Coudron 1983, Ueda 1985]
- pumpkin; Cucurbita sp. [Hayashi 1998]
- six ACX genes, acx1-acx6. ACX6 is not expressed; Arabidopsis thaliana, Arabidopsis thaliana Col-0 [Khan 2012]
- six acyl-CoA oxidase isoenzymes encoded by genes POX1-POX6; Yarrowia lipolytica, Yarrowia lipolytica W29 / ATCC 20460 [Haddouche 2010]
- soybean; Glycine max [Agarwal 2001]
- spinach; Spinacia oleracea [Gerhardt 1985]
- two isoforms: ACO-I, ACO-II; Rattus norvegicus [Nakajima 2002, Tamaoki 1997]
- A0A222YU64 (cultivar Longjing 43); Camellia sinensis [Xin 2019]
- A8J3M3; Chlamydomonas reinhardtii [Kong 2017]
- aco (Q33DR0); Paenarthrobacter ureafaciens, Paenarthrobacter ureafaciens NBRC 12140 [Bakke 2007]
- aco (Q33DR1) (strain 2-4-1); Arthrobacter sp., Arthrobacter sp. 02.04.2001 [Bakke 2007]
- acox-1.2 (O62137), acox-1.3 (O62138), acox-1.1 (O62140); Caenorhabditis elegans [Zhang 2015]
- acox-1.3 (O62138); Caenorhabditis elegans N2 [Zhang 2015]
- Acox1 (P07872); Rattus norvegicus [Tokuoka 2006, Zeng 2017, Deng 2018]
- ACOX1 (Q15067); Homo sapiens [Carrozzo 2008]
- ACOX1 (Q8HYL8); Phascolarctos cinereus [Ngo 2003b]
- ACOX3 (O15254), ACOX1 (Q15067), ACOX2 (Q99424); Homo sapiens [Ferdinandusse 2018]
- ACX1 (J7K6M3) (five cvs., two soft melting peaches Hu Jing Mi Lu and Feng Hua Yu Lu with strong aroma, one hard melting peach Tai Gu Rou Tao with intermediate aroma, and two hard melting peaches Zhong Hua Shou Tao and Zhong Nectarine 16 with slight aroma); Prunus persica [Zhang 2017]
- ACX1 (O65202); Arabidopsis thaliana [Pedersen 2004]
- ACX2 (O65201), ACX1 (O65202), ACX3 (P0CZ23), ACX4 (Q96329); Arabidopsis thaliana [Pinfield-Wells 2005]
- ACX2 (O65201), ACX1 (O65202), ACX3 (P0CZ23), ACX4 (Q96329), ACX1.2 (Q9ZQP2) (ACX2 (O65201): ACX2; ACX1 (O65202): ACX1; ACX3 (P0CZ23): ACX3; ACX4 (Q96329): ACX4; ACX1.2 (Q9ZQP2): ACX1.2); Arabidopsis thaliana [Arent 2008]
- ACX3 (P0CZ23) (isoforms AtACX1, AtACX2, AtACX3, and AtSACX); Arabidopsis thaliana [Froman 2000]
- ACX4 (Q96329); Arabidopsis thaliana [Mackenzie 2006]
- Os06g0103500 (Q5VRH3), Os06g0354500 (Q69XR7); Oryza sativa [Kim 2007]
- POX1 (O74934); Yarrowia lipolytica, Yarrowia lipolytica CLIB 122 [Kim 2018a]
- POX2 (O74935); Yarrowia lipolytica [Luo 2002]
- POX3 (O74936); Yarrowia lipolytica, Yarrowia lipolytica CLIB 122 [Kim 2018b]
- POX4 (P06598) (isoform AOX4); Candida tropicalis, Candida tropicalis KCTC 7212 [Ju 2020]
- Q4QRE2; Danio rerio [Morais 2007]

Reaction and mechanism:
- acyl-CoA + O2 = trans-2,3-dehydroacyl-CoA + H2O2 (anti-elimination of pro-2R and pro-3R hydrogens of acyl-CoA); Rattus norvegicus, Yarrowia lipolytica, Candida tropicalis [Kawaguchi 1980, Jiang 1983]
- acyl-CoA + O2 = trans-2,3-dehydroacyl-CoA + H2O2 (genetic regulation); Saccharomyces cerevisiae [Small 1997]
- acyl-CoA + O2 = trans-2,3-dehydroacyl-CoA + H2O2 (in the reductive half-reaction, the substrate acyl-CoA isalpha,beta-dehydrogenated into the corresponding 2-trans-enoyl-CoA, with electrons transferred to FAD, which becomes reduced, whereas in the oxidative half-reaction reduced FAD is reoxidized by molecular oxygen, generating hydrogen peroxide); Rattus norvegicus [Zeng 2017]
- acyl-CoA + O2 = trans-2,3-dehydroacyl-CoA + H2O2 (inducible by growth on di-(2-ethylhexyl)phthalate); Rattus norvegicus [Osumi 1984, Suzuki 1989]
- acyl-CoA + O2 = trans-2,3-dehydroacyl-CoA + H2O2 (mechanism, substrate binding site, and active site structure); Rattus norvegicus [Nakajima 2002]
- acyl-CoA + O2 = trans-2,3-dehydroacyl-CoA + H2O2 (stereochemistry of the reaction); Rattus norvegicus, Yarrowia lipolytica [Kawaguchi 1980]
- acyl-CoA + O2 = trans-2,3-dehydroacyl-CoA + H2O2 (structural analysis of enzyme complexed with 3-ketoacyl-CoA substrate analogues); Rattus norvegicus [Tamaoki 1997]

Natural substrates and products:
- Aox2p expression regulates the size of cellular triacylglycerol pools and the size and number of intracellular lipid bodies in which these gatty acids accumulate; Yarrowia lipolytica [Mlickova 2004]
- Eucalyptus terpenes elevate hepatic AOX expression in possum; Trichosurus vulpecula [Ngo 2003a]
- each ACX enzyme acts on specific chain-length targets, but in a partially overlapping manner, indicating a degree of functional redundancy; Arabidopsis thaliana, Arabidopsis thaliana Col-0 [Khan 2012]
- key enzyme for the beta-oxidation of fatty acids; Rattus norvegicus [Zeng 2004]
- rate-limiting enzyme of the peroxisomal beta-oxidation spiral; Phascolarctos cinereus [Ngo 2003b]
- acyl-CoA + O2 -> trans-2,3-dehydroacyl-CoA + H2O2; Candida tropicalis, Cucumis sativus, Glycine max, Rattus norvegicus, Prunus persica, Chlamydomonas reinhardtii, Caenorhabditis elegans, Yarrowia lipolytica, Yarrowia lipolytica CLIB 122, Candida tropicalis KCTC 7212, Saccharomyces cerevisiae, Camellia sinensis [Jiang 1983, Kirsch 1986, Agarwal 2001, Zeng 2017, Zhang 2017, Kong 2017, Zhang 2015, Kim 2018a, Ju 2020, Kempinski 2020, Okamura 2021, Kim 2018b, Xin 2019]
- acyl-CoA + O2 -> trans-2,3-dehydroacyl-CoA + H2O2 (ACOX-2 serves as specialized acyl-CoA oxidase that promotes the biosynthesis of short-chain omega-ascarosides); Caenorhabditis elegans [Zhang 2015]
- acyl-CoA + O2 -> trans-2,3-dehydroacyl-CoA + H2O2 (ACOX-3 serves as specialized acyl-CoA oxidase that promotes the biosynthesis of (omega-1)-ascarosides); Caenorhabditis elegans, Caenorhabditis elegans N2 [Zhang 2015]
- acyl-CoA + O2 -> trans-2,3-dehydroacyl-CoA + H2O2 (CoA derivatives of fatty acids with chain length from 8 to 18, first reaction of peroxisomal beta-oxidation, rate limiting for this process); Rattus norvegicus, Homo sapiens [Reubsaet 1988, Inestrosa 1980, Bronfman 1984]
- acyl-CoA + O2 -> trans-2,3-dehydroacyl-CoA + H2O2 (beta-oxidation of dicarboxylic acid-CoAs in rat liver is carried out exclusively in peroxisomes); Rattus norvegicus [Suzuki 1989]
- acyl-CoA + O2 -> trans-2,3-dehydroacyl-CoA + H2O2 (involved in beta-oxidation of fatty acids in peroxisomes and glyoxysomes, respectively); Rattus norvegicus, Yarrowia lipolytica, Saccharomyces cerevisiae, Cucurbita sp., Homo sapiens, Brassica napus, Arabidopsis thaliana, Mus musculus [Osumi 1984, Vamecq 1987, Kawaguchi 1980, Osumi 1980, Suzuki 1989, Skoneczny 1988, Small 1997, Hayashi 1998, Chu 1995, Froman 2000, Luo 2000, Chu 1994, Nohammer 2000]
- acyl-CoA + O2 -> trans-2,3-dehydroacyl-CoA + H2O2 (involved in lignin degradative system); Phanerodontia chrysosporium [Greene 1984]
- acyl-CoA + O2 -> trans-2,3-dehydroacyl-CoA + H2O2 (key enzyme of beta-oxidation. A basal level of long chain ACX is always present along the barley life cycle, while a higher level of expression is typical of actively growing tissues such as germinating embryos, ovary before anthesis, developing embryos, shoots and root apexes. The enzyme plays a role not only during oil reserve mobilization, but also in plant growth and metabolism); Hordeum vulgare [Grossi 2003]
- acyl-CoA + O2 -> trans-2,3-dehydroacyl-CoA + H2O2 (significance in metabolism of alkanes of Candida tropicalis); Candida tropicalis [Ueda 1985]
- palmitoyl-CoA + O2 -> trans-2,3-dehydropalmitoyl-CoA; Mus musculus, Homo sapiens [Vluggens 2010]

References:
[Rachubinski 1985] Rachubinski, R.A.; Fujiki, Y.; Lazarow, P.B. Cloning of cDNA coding for peroxisomal acyl-CoA oxidase from the yeast Candida tropicalis pK233 (1985), Proc. Natl. Acad. Sci. USA, 82, 3973-3977.
[Osumi 1984] Osumi, T.; Ozasa, H.; Hashimoto, T. Molecular cloning of cDNA for rat acyl-CoA oxidase (1984), J. Biol. Chem., 259, 2031-2034.
[Hovik 1989] Hovik, R.; Osmundsen, H. A kinetic investigation of the acyl-CoA oxidase reaction with the use of a novel spectrophotometric assay. Inhibition by acetyl-CoA, CoA and FMN (1989), Biochem. J., 263, 297-299.
[Vamecq 1987] Vamecq, J.; Schepers, L.; Parmentier, G.; Mannaerts, G.P. Inhibition of peroxisomal fatty acyl-CoA oxidase by antimycin A (1987), Biochem. J., 248, 603-607.
[Kawaguchi 1980] Kawaguchi, A.; Tsubotani, S.; Seyama, Y.; Yamakawa, T.; Osumi, T.; Hashimoto, T.; Kikuchi, T.; Ando, M.; Okuda, S. Stereochemistry of dehydrogenation catalyzed by Acyl-CoA oxidase (1980), J. Biochem., 88, 1481-1486.
[Osumi 1980] Osumi, T.; Hashimoto, T.; Ui, N. Purification and properties of acyl-CoA oxidase from rat liver (1980), J. Biochem., 87, 1735-1746.
[Reubsaet 1988] Reubsaet, F.A.G.; Veerkamp, J.H.; Bukkens, S.G.F.; Trijbels, J.M.F.; Monnens, L.A.H. Acyl-CoA oxidase activity and peroxisomal fatty acid oxidation in rat tissues (1988), Biochim. Biophys. Acta, 958, 434-442.
[Inestrosa 1980] Inestrosa, N.C.; Bronfman, M.; Leighton, F. Purification of the peroxisomal fatty acyl-CoA oxidase from rat liver (1980), Biochem. Biophys. Res. Commun., 95, 7-12.
[Osumi 1978] Osumi, T.; Hashimoto, T. Acyl-CoA oxidase of rat liver: a new enzyme for fatty acid oxidation (1978), Biochem. Biophys. Res. Commun., 83, 479-485.
[Suzuki 1989] Suzuki, H.; Yamada, J.; Watanabe, T.; Suga, T. Compartmentation of dicarboxylic acid beta-oxidation in rat liver: importance of peroxisomes in the metabolism of dicarboxylic acids (1989), Biochim. Biophys. Acta, 990, 25-30.
[Schepers 1990] Schepers, L.; Van Veldhoven, P.P.; Casteels, M.; Eyssen, H.J.; Mannaerts, G.P. Presence of three acyl-CoA oxidases in rat liver peroxisomes. An inducible fatty acyl-CoA oxidase, a noninducible fatty acyl-CoA oxidase, and a noninducible trihydroxycoprostanoyl-CoA oxidase (1990), J. Biol. Chem., 265, 5242-5246.
[Bronfman 1984] Bronfman, M.; Inestrosa, N.C.; Nervi, F.O.; Leighton, F. Acyl-CoA synthetase and the peroxisomal enzymes of beta-oxidation in human liver. Quantitative analysis of their subcellular localization (1984), Biochem. J., 224, 709-720.
[Shimizu 1979] Shimizu, S.; Yasui, K.; Tani, Y.; Yamada, H. Acyl-CoA oxidase from Candida tropicalis (1979), Biochem. Biophys. Res. Commun., 91, 108-113.
[Jiang 1983] Jiang, Z.; Thorpe, C. Acyl-CoA oxidase from Candida tropicalis (1983), Biochemistry, 22, 3752-3758.
[Coudron 1983] Coudron, P.E.; Frerman, F.E.; Schowalter, D.B. Chemical and catalytic properties of the peroxisomal acyl-coenzyme A oxidase from Candida tropicalis (1983), Arch. Biochem. Biophys., 226, 324-336.
[Ueda 1985] Ueda, M.; Yamanoi, K.; Morikawa, T.; Okada, H.; Tanaka, A. Peroxisomal localization of enzymes related to fatty acid beta-oxidation in an n-alkane-grown yeast, Candida tropicalis (1985), Agric. Biol. Chem., 49, 1821-1828.
[Skoneczny 1988] Skoneczny, M.; Chelstowska, A.; Rytka, J. Study of the coinduction by fatty acids of catalase A and acyl-CoA oxidase in standard and mutant Saccharomyces cerevisiae strains (1988), Eur. J. Biochem., 174, 297-302.
[Hill 1988] Hill, D.E.; Boulay, R.; Rogers, D. Complete nucleotide sequence of the peroxisomal acyl CoA oxidase from the alkane-utilizing yeast Candida maltosa (1988), Nucleic Acids Res., 16, 365-366.
[Nwosu 1986] Nwosu, V.U.; Mackness, M.I.; Burdett, K.; Connock, M.J. Mouse kidney peroxisomal fatty acyl-CoA oxidase chain length specificity (1986), Biochem. Soc. Trans., 14, 128.
[Gerhardt 1985] Gerhardt, B. Substrate specificity of peroxisomal acyl-CoA oxidase (1985), Phytochemistry, 24, 251-252.
[Greene 1984] Greene, R.V.; Gould, J.M. Fatty acyl-coenzyme A oxidase activity and H2O2 production in Phanerochaete chrysosporium mycelia (1984), Biochem. Biophys. Res. Commun., 118, 437-443.
[Kirsch 1986] Kirsch, T.; Löffler, H.G.; Kindl, H. Plant acyl-CoA oxidase. Purification, characterization, and monomeric apoprotein (1986), J. Biol. Chem., 261, 8570-8575.
[Sztajer 1993] Sztajer, H.; Wagner, G.; Schmid, R.D. Bacterial short-chain acyl-CoA oxidase: production, purification and characterization (1993), Appl. Microbiol. Biotechnol., 39, 708-713.
[Small 1997] Small, G.M.; Karpichev, I.V.; Luo, Y. Regulation of peroxisomal fatty acyl-CoA oxidase in the yeast Saccharomyces cerevisiae (1997), Adv. Exp. Med. Biol., 422, 157-166.
[Hayashi 1998] Hayashi, H.; De Bellis, L.; Yamaguchi, K.; Kato, A.; Hayashi, M.; Nishimura, M. Molecular characterization of a glyoxysomal long chain acyl-CoA oxidase that is synthesized as a precursor of higher molecular mass in pumpkin (1998), J. Biol. Chem., 273, 8301-8307.
[Chu 1995] Chu, R.; Varanasi, U.; Chu, S.; Lin, Y.; Usuda, N.; Rao, M.S.; Reddy, J.K. Overexpression and characterization of the human peroxisomal acyl-CoA oxidase in insect cells (1995), J. Biol. Chem., 270, 4908-4915.
[Agarwal 2001] Agarwal, A.K.; Qi, Y.; Bhat, D.G.; Woerner, B.M.; Brown, S.M. Gene isolation and characterization of two acyl CoA oxidases from soybean with broad substrate specificities and enhanced expression in the growing seedling axis (2001), Plant Mol. Biol., 47, 519-531.
[Froman 2000] Froman, B.E.; Edwards, P.C.; Bursch, A.G.; Dehesh, K. ACX3, a novel medium-chain acyl-coenzyme A oxidase from Arabidopsis (2000), Plant Physiol., 123, 733-741.
[Luo 2000] Luo, Y.S.; Wang, H.J.; Gopalan, K.V.; Srivastava, D.K.; Nicaud, J.M.; Chardot, T. Purification and characterization of the recombinant form of acyl CoA oxidase 3 from the yeast Yarrowia lipolytica (2000), Arch. Biochem. Biophys., 384, 1-8.
[Nakajima 2002] Nakajima, Y.; Miyahara, I.; Hirotsu, K.; Nishina, Y.; Shiga, K.; Setoyama, C.; Tamaoki, H.; Miura, R. Three-dimensional structure of the flavoenzyme acyl-CoA oxidase-II from rat liver, the peroxisomal counterpart of mitochondrial acyl-CoA dehydrogenase (2002), J. Biochem., 131, 365-374.
[Tamaoki 1997] Tamaoki, H.; Setoyama, C.; Miura, R.; Hazekawa, I.; Nishina, Y.; Shiga, K. Spectroscopic studies of rat liver acyl-CoA oxidase with reference to recognition and activation of substrate (1997), J. Biochem., 121, 1139-1146.
[Hooks 1996] Hooks, M.A.; Bode, K.; Couee, I. Higher-plant medium- and short-chain acyl-CoA oxidases: identification, purification and characterization of two novel enzymes of eukaryotic peroxisomal.beta-oxidation (1996), Biochem. J., 320, 607-614.
[Hooks 1999] Hooks, M.A.; Kellas, F.; Graham, I.A. Long-chain acyl-CoA oxidases of Arabidopsis (1999), Plant J., 20, 1-13.
[Chu 1994] Chu, C.; Mao, L.F.; Schulz, H. Estimation of peroxisomal.beta-oxidation in rat heart by a direct assay of acyl-CoA oxidase (1994), Biochem. J., 302, 23-29.
[Nohammer 2000] Nohammer, C.; El-Shabrawi, Y.; Schauer, S.; Hiden, M.; Berger, J.; Forss-Petter, S.; Winter, E.; Eferl, R.; Zechner, R.; Hoefler, G. cDNA cloning and analysis of tissue-specific expression of mouse peroxisomal straight-chain acyl-CoA oxidase (2000), Eur. J. Biochem., 267, 1254-1260.
[Pedersen 2004] Pedersen, L.; Henriksen, A. Expression, purification and crystallization of two peroxisomal acyl-CoA oxidases from Arabidopsis thaliana (2004), Acta Crystallogr. Sect. D, 60, 1125-1128.
[Mlickova 2004] Mlickova, K.; Roux, E.; Athenstaedt, K.; d'Andrea, S.; Daum, G.; Chardot, T.; Nicaud, J.M. Lipid accumulation, lipid body formation, and acyl coenzyme A oxidases of the yeast Yarrowia lipolytica (2004), Appl. Environ. Microbiol., 70, 3918-3924.
[Luo 2002] Luo, Y.S.; Nicaud, J.M.; Van Veldhoven, P.P.; Chardot, T. The acyl-CoA oxidases from the yeast Yarrowia lipolytica: characterization of Aox2p (2002), Arch. Biochem. Biophys., 407, 32-38.
[Ngo 2003a] Ngo, S.N.; McKinnon, R.A.; Stupans, I. The effects of Eucalyptus terpenes on hepatic cytochrome P450 CYP4A, peroxisomal acyl CoA oxidase (AOX) and peroxisome proliferator activated receptor alpha (PPARalpha) in the common brush tail possum (Trichosurus vulpecula) (2003), Comp. Biochem. Physiol. C, 136, 165-173.
[Ngo 2003b] Ngo, S.N.; McKinnon, R.A.; Stupans, I. Identification and cloning of two forms of liver peroxisomal fatty acyl CoA oxidase from the koala (Phascolarctos cinereus) (2003), Gene, 309, 91-99.
[Klein 2002] Klein, A.T.; van den Berg, M.; Bottger, G.; Tabak, H.F.; Distel, B. Saccharomyces cerevisiae acyl-CoA oxidase follows a novel, non-PTS1, import pathway into peroxisomes that is dependent on Pex5p (2002), J. Biol. Chem., 277, 25011-25019.
[Pedersen 2005] Pedersen, L.; Henriksen, A. Acyl-CoA oxidase 1 from Arabidopsis thaliana. Structure of a key enzyme in plant lipid metabolism (2005), J. Mol. Biol., 345, 487-500.
[Grossi 2003] Grossi, M.; Giuntini, P.; Mazzucotelli, E.; Crosatti, C.; Pisteli, L.; De Bellis, L.; Alpi, A.; Stanca, A.M.; Cattivelli, L. Cloning and characterization of barley long chain acyl-CoA oxidase and its possible regulation by glucose (2003), Physiol. Plant., 117, 22-32.
[Ding 2003] Ding, S.T.; Li, Y.C.; Nestor, K.E.; Velleman, S.G.; Mersmann, H.J. Expression of turkey transcription factors and acyl-coenzyme oxidase in different tissues and genetic populations (2003), Poult. Sci., 82, 17-24.
[Zeng 2004] Zeng, J.; Li, D. Expression and purification of his-tagged rat peroxisomal acyl-CoA oxidase I wild-type and E421 mutant proteins (2004), Protein Expr. Purif., 38, 153-160.
[Powers 2006] Powers, R.A.; Rife, C.L.; Schilmiller, A.L.; Howe, G.A.; Garavito, R.M. Structure determination and analysis of acyl-CoA oxidase (ACX1) from tomato (2006), Acta Crystallogr. Sect. D, D62, 683-686.
[Coulter 2006] Coulter, A.A.; Stephens, J.M. STAT5 activators modulate acyl CoA oxidase (AOX) expression in adipocytes and STAT5A binds to the AOX promoter in vitro (2006), Biochem. Biophys. Res. Commun., 344, 1342-1345.
[Zeng 2006] Zeng, J.; Deng, G.; Li, D. Intrinsic enoyl-CoA isomerase activity of rat acyl-CoA oxidase I (2006), Biochim. Biophys. Acta, 1760, 78-85.
[Bakke 2007] Bakke, M.; Setoyama, C.; Miura, R.; Kajiyama, N. N-Ethylmaleimide-resistant acyl-coenzyme A oxidase from Arthrobacter ureafaciens NBRC 12140: Molecular cloning, gene expression and characterization of the recombinant enzyme (2007), Biochim. Biophys. Acta, 1774, 65-71.
[Oakes 2005] Oakes, K.D.; Sibley, P.K.; Martin, J.W.; MacLean, D.D.; Solomon, K.R.; Mabury, S.A.; Van Der Kraak, G.J. Short-term exposures of fish to perfluorooctane sulfonate: acute effects on fatty acyl-coa oxidase activity, oxidative stress, and circulating sex steroids (2005), Environ. Toxicol. Chem., 24, 1172-1181.
[Feron 2005] Feron, G.; Blin-Perrin, C.; Krasniewski, I.; Mauvais, G.; Lherminier, J. Metabolism of fatty acid in yeast: characterisation of beta-oxidation and ultrastructural changes in the genus Sporidiobolus sp. cultivated on ricinoleic acid methyl ester (2005), FEMS Microbiol. Lett., 250, 63-69.
[Findley 2005] Findley, A.M.; Weidner, E.H.; Carman, K.R.; Xu, Z.; Godbar, J.S. Role of the posterior vacuole in Spraguea lophii (Microsporidia) spore hatching (2005), Folia Parasitol., 52, 111-117.
[Alconada 2006] Alconada, T.M.; Juarez, M.P. Acyl-CoA oxidase activity from Beauveria bassiana, an entomopathogenic fungus (2006), J. Basic Microbiol., 46, 435-443.
[Ito 2005] Ito, R.; Morita, M.; Takahashi, N.; Shimozawa, N.; Usuda, N.; Imanaka, T.; Ito, M. Identification of Pex5pM, and retarded maturation of 3-ketoacyl-CoA thiolase and acyl-CoA Oxidase in CHO cells expressing mutant Pex5p isoforms (2005), J. Biochem., 138, 781-790.
[Tokuoka 2006] Tokuoka, K.; Nakajima, Y.; Hirotsu, K.; Miyahara, I.; Nishina, Y.; Shiga, K.; Tamaoki, H.; Setoyama, C.; Tojo, H.; Miura, R. Three-dimensional structure of rat-liver acyl-CoA oxidase in complex with a fatty acid: insights into substrate-recognition and reactivity toward molecular oxygen (2006), J. Biochem., 139, 789-795.
[Mackenzie 2006] Mackenzie, J.; Pedersen, L.; Arent, S.; Henriksen, A. Controlling electron transfer in acyl-CoA oxidases and dehydrogenases (2006), J. Biol. Chem., 281, 31012-31020.
[Kim 2007] Kim, M.C.; Kim, T.H.; Park, J.H.; Moon, B.Y.; Lee, C.H.; Cho, S.H. Expression of rice acyl-CoA oxidase isoenzymes in response to wounding (2007), J. Plant Physiol., 164, 665-668.
[Kim 2005] Kim, H.K.; Choi, H. Stimulation of acyl-CoA oxidase by alpha-linolenic acid-rich perilla oil lowers plasma triacylglycerol level in rats (2005), Life Sci., 77, 1293-1306.
[Morais 2007] Morais, S.; Knoll-Gellida, A.; Andre, M.; Barthe, C.; Babin, P.J. Conserved expression of alternative splicing variants of peroxisomal acyl-CoA oxidase 1 in vertebrates and developmental and nutritional regulation in fish (2007), Physiol. Genomics, 28, 239-252.
[Adham 2005] Adham, A.R.; Zolman, B.K.; Millius, A.; Bartel, B. Mutations in Arabidopsis acyl-CoA oxidase genes reveal distinct and overlapping roles in beta-oxidation (2005), Plant J., 41, 859-874.
[Pinfield-Wells 2005] Pinfield-Wells, H.; Rylott, E.L.; Gilday, A.D.; Graham, S.; Job, K.; Larson, T.R.; Graham, I.A. Sucrose rescues seedling establishment but not germination of Arabidopsis mutants disrupted in peroxisomal fatty acid catabolism (2005), Plant J., 43, 861-872.
[Carrozzo 2008] Carrozzo, R.; Bellini, C.; Lucioli, S.; Deodato, F.; Cassandrini, D.; Cassanello, M.; Caruso, U.; Rizzo, C.; Rizza, T.; Napolitano, M.L.; Wanders, R.J.; Jakobs, C.; Bruno, C.; Santorelli, F.M.; Dionisi-Vici, C.; Bonioli, E. Peroxisomal acyl-CoA-oxidase deficiency: two new cases (2008), Am. J. Med. Genet. A, 146A, 1676-1681.
[Oaxaca-Castillo 2007] Oaxaca-Castillo, D.; Andreoletti, P.; Vluggens, A.; Yu, S.; van Veldhoven, P.P.; Reddy, J.K.; Cherkaoui-Malki, M. Biochemical characterization of two functional human liver acyl-CoA oxidase isoforms 1a and 1b encoded by a single gene (2007), Biochem. Biophys. Res. Commun., 360, 314-319.
[Zeng 2007] Zeng, J.; Liu, Y.; Wu, L.; Li, D. Mutation of Tyr375 to Lys375 allows medium-chain acyl-CoA dehydrogenase to acquire acyl-CoA oxidase activity (2007), Biochim. Biophys. Acta, 1774, 1628-1634.
[Garcia 2007] Garcia, E.E.; Nicaud, J.M.; Belin, J.M.; Wache, Y. Effect of acyl-CoA oxidase activity on the accumulation of gamma-decalactone by the yeast Yarrowia lipolytica: a factorial approach (2007), Biotechnol. J., 2, 1280-1285.
[Ceci 2007] Ceci, R.; Sabatini, S.; Duranti, G.; Savini, I.; Avigliano, L.; Rossi, A. Acute, but not chronic, leptin treatment induces acyl-CoA oxidase in C2C12 myotubes (2007), Eur. J. Nutr., 46, 364-368.
[Zolman 2007] Zolman, B.K.; Nyberg, M.; Bartel, B. IBR3, a novel peroxisomal acyl-CoA dehydrogenase-like protein required for indole-3-butyric acid response (2007), Plant Mol. Biol., 64, 59-72.
[Arent 2008] Arent, S.; Pye, V.E.; Henriksen, A. Structure and function of plant acyl-CoA oxidases (2008), Plant Physiol. Biochem., 46, 292-301.
[Sode 2008] Sode, K.; Tsugawa, W.; Aoyagi, M.; Rajashekhara, E.; Watanabe, K. Propionate sensor using coenzyme-A transferase and acyl-CoA oxidase (2008), Protein Pept. Lett., 15, 779-781.
[Zeng 2008] Zeng, J.; Wu, L.; Zhang, X.; Liu, Y.; Deng, G.; Li, D. Oct-2-en-4-ynoyl-CoA as a specific inhibitor of acyl-CoA oxidase (2008), Org. Lett., 10, 4287-4290.
[Ferdinandusse 2010] Ferdinandusse, S.; Barker, S.; Lachlan, K.; Duran, M.; Waterham, H.; Wanders, R.; Hammans, S. Adult peroxisomal acyl-coenzyme A oxidase deficiency with cerebellar and brainstem atrophy (2010), J. Neurol. Neurosurg. Psychiatry, 81, 310-312.
[Vluggens 2010] Vluggens, A.; Andreoletti, P.; Viswakarma, N.; Jia, Y.; Matsumoto, K.; Kulik, W.; Khan, M.; Huang, J.; Guo, D.; Yu, S.; Sarkar, J.; Singh, I.; Rao, M.S.; Wanders, R.J.; Reddy, J.K.; Cherkaoui-Malki, M. Reversal of mouse acyl-CoA oxidase 1 (ACOX1) null phenotype by human ACOX1b isoform [corrected] (2010), Lab. Invest., 90, 696-708.
[Reiser 2010] Reiser, K.; Davis, M.A.; Hynes, M.J. AoxA is a major peroxisomal long chain fatty acyl-CoA oxidase required for beta-oxidation in A. nidulans (2010), Curr. Genet., 56, 139-150.
[Haddouche 2010] Haddouche, R.; Delessert, S.; Sabirova, J.; Neuveglise, C.; Poirier, Y.; Nicaud, J.M. Roles of multiple acyl-CoA oxidases in the routing of carbon flow towards beta-oxidation and polyhydroxyalkanoate biosynthesis in Yarrowia lipolytica (2010), FEMS Yeast Res., 10, 917-927.
[Khan 2012] Khan, B.R.; Adham, A.R.; Zolman, B.K. Peroxisomal Acyl-CoA oxidase 4 activity differs between Arabidopsis accessions (2012), Plant Mol. Biol., 78, 45-58.
[Zeng 2017] Zeng, J.; Deng, S.; Wang, Y.; Li, P.; Tang, L.; Pang, Y. Specific inhibition of acyl-CoA oxidase-1 by an acetylenic acid improves hepatic lipid and reactive oxygen species (ROS) metabolism in rats fed a high fat diet (2017), J. Biol. Chem., 292, 3800-3809 .
[Zhang 2017] Zhang, L.; Li, H.; Gao, L.; Qi, Y.; Fu, W.; Li, X.; Zhou, X.; Gao, Q.; Gao, Z.; Jia, H. Acyl-CoA oxidase 1 is involved in gamma-decalactone release from peach (Prunus persica) fruit (2017), Plant Cell Rep., 36, 829-842 .
[Kong 2017] Kong, F.; Liang, Y.; Legeret, B.; Beyly-Adriano, A.; Blangy, S.; Haslam, R.P.; Napier, J.A.; Beisson, F.; Peltier, G.; Li-Beisson, Y. Chlamydomonas carries out fatty acid beta-oxidation in ancestral peroxisomes using a bona fide acyl-CoA oxidase (2017), Plant J., 90, 358-371 .
[Zhang 2015] Zhang, X.; Feng, L.; Chinta, S.; Singh, P.; Wang, Y.; Nunnery, J.K.; Butcher, R.A. Acyl-CoA oxidase complexes control the chemical message produced by Caenorhabditis elegans (2015), Proc. Natl. Acad. Sci. USA, 112, 3955-3960 .
[Deng 2018] Deng, S.; Li, P.; Wang, Y.; Zeng, J. tyrosine residues 232 and 401 play a critical role in the binding of the cofactor FAD of acyl-CoA oxidase (2018), Appl. Biochem. Biotechnol., 185, 875-883 .
[Kim 2018a] Kim, S.; Kim, K.J. Structural insight into the substrate specificity of acyl-CoA oxidase1 from Yarrowia lipolytica for short-chain dicarboxylyl-CoAs (2018), Biochem. Biophys. Res. Commun., 495, 1628-1634 .
[Ferdinandusse 2018] Ferdinandusse, S.; Denis, S.; van Roermund, C.W.T.; Preece, M.A.; Koster, J.; Ebberink, M.S.; Waterham, H.R.; Wanders, R.J.A. A novel case of ACOX2 deficiency leads to recognition of a third human peroxisomal acyl-CoA oxidase (2018), Biochim. Biophys. Acta Mol. Basis Dis., 1864, 952-958 .
[Ju 2020] Ju, J.H.; Oh, B.R.; Heo, S.Y.; Lee, Y.U.; Shon, J.H.; Kim, C.H.; Kim, Y.M.; Seo, J.W.; Hong, W.K. Production of adipic acid by short- and long-chain fatty acid acyl-CoA oxidase engineered in yeast Candida tropicalis (2020), Bioprocess Biosyst. Eng., 43, 33-43 .
[Kempinski 2020] Kempinski, B.; Chelstowska, A.; Poznanski, J.; Krol, K.; Rymer, L.; Frydzinska, Z.; Girzalsky, W.; Skoneczna, A.; Erdmann, R.; Skoneczny, M. The peroxisomal targeting signal 3 (PTS3) of the budding yeast acyl-CoA oxidase is a signal patch (2020), Front. Cell Dev. Biol., 8, 198 .
[Okamura 2021] Okamura, M.; Ueno, T.; Tanaka, S.; Murata, Y.; Kobayashi, H.; Miyamoto, A.; Abe, M.; Fukuda, N. Increased expression of acyl-CoA oxidase 2 in the kidney with plasma phytanic acid and altered gut microbiota in spontaneously hypertensive rats (2021), Hypertens. Res., 44, 651-661 .
[Kim 2018b] Kim, S.; Kim, K.J. Crystal structure of acyl-CoA oxidase 3 from Yarrowia lipolytica with specificity for short-chain acyl-CoA (2018), J. Microbiol. Biotechnol., 28, 597-605 .
[Xin 2019] Xin, Z.; Chen, S.; Ge, L.; Li, X.; Sun, X. The involvement of a herbivore-induced acyl-CoA oxidase gene, CsACX1, in the synthesis of jasmonic acid and its expression in flower opening in tea plant (Camellia sinensis) (2019), Plant Physiol. Biochem., 135, 132-140 .
[Shi 2021] Shi, H.; Huang, X.; Chen, X.; Yang, Y.; Wang, Z.; Yang, Y.; Wu, F.; Zhou, J.; Yao, C.; Ma, G.; Du, A. Acyl-CoA oxidase ACOX-1 interacts with a peroxin PEX-5 to play roles in larval development of Haemonchus contortus (2021), PLoS Pathog., 17, e1009767 .